4-(4-(3-hydroxyphenyl)-3-(4-methylphenyl)-6-oxo-1H,4H,5H,6H-pyrrolo(3,4-c)pyrazol-5-yl)benzoic acid
Homo sapiens, Comparative Toxicogenomics Database, MeSH C583126

4-(4-(3-hydroxyphenyl)-3-(4-methylphenyl)-6-oxo-1H,4H,5H,6H-pyrrolo(3,4-c)pyrazol-5-yl)benzoic acid results in decreased expression of protein:
- ABCG2, EGFR, PKM (PMID 27423937)

4-(4-(3-hydroxyphenyl)-3-(4-methylphenyl)-6-oxo-1H,4H,5H,6H-pyrrolo(3,4-c)pyrazol-5-yl)benzoic acid results in decreased activity of protein:
- GPR55 (PMID 27423937)

Interactions in context:
- 4-(4-(3-hydroxyphenyl)-3-(4-methylphenyl)-6-oxo-1H,4H,5H,6H-pyrrolo(3,4-c)pyrazol-5-yl)benzoic acid inhibits the reaction [AM 251 results in increased expression of ABCG2 protein] (PMID 27423937)
- 4-(4-(3-hydroxyphenyl)-3-(4-methylphenyl)-6-oxo-1H,4H,5H,6H-pyrrolo(3,4-c)pyrazol-5-yl)benzoic acid inhibits the reaction [AM 251 results in increased expression of EGFR protein] (PMID 27423937)
- 4-(4-(3-hydroxyphenyl)-3-(4-methylphenyl)-6-oxo-1H,4H,5H,6H-pyrrolo(3,4-c)pyrazol-5-yl)benzoic acid inhibits the reaction [AM 251 results in increased activity of GPR55 protein] (PMID 27423937)

Effects on cell and tissue processes:
- 4-(4-(3-hydroxyphenyl)-3-(4-methylphenyl)-6-oxo-1H,4H,5H,6H-pyrrolo(3,4-c)pyrazol-5-yl)benzoic acid inhibits the reaction [AM 251 results in increased activation of protein kinase B activity], in Pancreas, Cell Line, Tumor (PMID 27423937)
- 4-(4-(3-hydroxyphenyl)-3-(4-methylphenyl)-6-oxo-1H,4H,5H,6H-pyrrolo(3,4-c)pyrazol-5-yl)benzoic acid results in decreased activation of protein kinase B activity, in Pancreas, Cell Line, Tumor (PMID 27423937)
- 4-(4-(3-hydroxyphenyl)-3-(4-methylphenyl)-6-oxo-1H,4H,5H,6H-pyrrolo(3,4-c)pyrazol-5-yl)benzoic acid inhibits the reaction [AM 251 results in increased positive regulation of protein import into nucleus], in Pancreas, Cell Line, Tumor (PMID 27423937)
- 4-(4-(3-hydroxyphenyl)-3-(4-methylphenyl)-6-oxo-1H,4H,5H,6H-pyrrolo(3,4-c)pyrazol-5-yl)benzoic acid inhibits the reaction [[AM 251 results in increased positive regulation of protein import into nucleus] which affects the localization of CTNNB1 protein modified form], in Pancreas, Cell Line, Tumor (PMID 27423937)
- 4-(4-(3-hydroxyphenyl)-3-(4-methylphenyl)-6-oxo-1H,4H,5H,6H-pyrrolo(3,4-c)pyrazol-5-yl)benzoic acid inhibits the reaction [[AM 251 results in increased positive regulation of protein import into nucleus] which affects the localization of HIF1A protein], in Pancreas, Cell Line, Tumor (PMID 27423937)
- 4-(4-(3-hydroxyphenyl)-3-(4-methylphenyl)-6-oxo-1H,4H,5H,6H-pyrrolo(3,4-c)pyrazol-5-yl)benzoic acid inhibits the reaction [[AM 251 results in increased positive regulation of protein import into nucleus] which affects the localization of PKM protein modified form], in Pancreas, Cell Line, Tumor (PMID 27423937)
- 4-(4-(3-hydroxyphenyl)-3-(4-methylphenyl)-6-oxo-1H,4H,5H,6H-pyrrolo(3,4-c)pyrazol-5-yl)benzoic acid results in decreased positive regulation of protein import into nucleus, in Pancreas, Cell Line, Tumor (PMID 27423937)
- [4-(4-(3-hydroxyphenyl)-3-(4-methylphenyl)-6-oxo-1H,4H,5H,6H-pyrrolo(3,4-c)pyrazol-5-yl)benzoic acid results in decreased positive regulation of protein import into nucleus] which affects the localization of ABCB1 protein, in Pancreas, Cell Line, Tumor (PMID 27423937)
- [4-(4-(3-hydroxyphenyl)-3-(4-methylphenyl)-6-oxo-1H,4H,5H,6H-pyrrolo(3,4-c)pyrazol-5-yl)benzoic acid results in decreased positive regulation of protein import into nucleus] which affects the localization of ABCG2 protein, in Pancreas, Cell Line, Tumor (PMID 27423937)
- [4-(4-(3-hydroxyphenyl)-3-(4-methylphenyl)-6-oxo-1H,4H,5H,6H-pyrrolo(3,4-c)pyrazol-5-yl)benzoic acid results in decreased positive regulation of protein import into nucleus] which affects the localization of CTNNB1 protein modified form, in Pancreas, Cell Line, Tumor (PMID 27423937)
- [4-(4-(3-hydroxyphenyl)-3-(4-methylphenyl)-6-oxo-1H,4H,5H,6H-pyrrolo(3,4-c)pyrazol-5-yl)benzoic acid results in decreased positive regulation of protein import into nucleus] which affects the localization of HIF1A protein, in Pancreas, Cell Line, Tumor (PMID 27423937)
- [4-(4-(3-hydroxyphenyl)-3-(4-methylphenyl)-6-oxo-1H,4H,5H,6H-pyrrolo(3,4-c)pyrazol-5-yl)benzoic acid results in decreased positive regulation of protein import into nucleus] which affects the localization of PKM protein modified form, in Pancreas, Cell Line, Tumor (PMID 27423937)
